BioModels MODEL1112100000: Jönsson2005_WUSCHELexpression_ShootApicalMeristem (part 28 of 29)

Publication: PMID 15961462

This is a Systems Biology Markup Language (SBML) file, generated by MathSBML 2.5.13 (4 May 2006) 13-May-2006 20:05:11.205513. SBML is a form of XML, and most XML files will not display properly in an internet browser. To view the contents of an XML file use the "Page Source" or equivalent button on you browser.

3972. Diffusion of B from Cell 185 to Cell 197: Brusselator Variable B in Cell 185 [Cell 185] => Brusselator Variable B in Cell 197 [Cell 197]
   rate = (B_185 + (-1) * B_197) * Db
3973. Diffusion of B from Cell 185 to Cell 203: Brusselator Variable B in Cell 185 [Cell 185] => Brusselator Variable B in Cell 203 [Cell 203]
   rate = (B_185 + (-1) * B_203) * Db
3974. Diffusion of B from Cell 185 to Cell 208: Brusselator Variable B in Cell 185 [Cell 185] => Brusselator Variable B in Cell 208 [Cell 208]
   rate = (B_185 + (-1) * B_208) * Db
3975. Diffusion of B from Cell 186 to Cell 188: Brusselator Variable B in Cell 186 [Cell 186] => Brusselator Variable B in Cell 188 [Cell 188]
   rate = (B_186 + (-1) * B_188) * Db
3976. Diffusion of B from Cell 186 to Cell 190: Brusselator Variable B in Cell 186 [Cell 186] => Brusselator Variable B in Cell 190 [Cell 190]
   rate = (B_186 + (-1) * B_190) * Db
3977. Diffusion of B from Cell 186 to Cell 198: Brusselator Variable B in Cell 186 [Cell 186] => Brusselator Variable B in Cell 198 [Cell 198]
   rate = (B_186 + (-1) * B_198) * Db
3978. Diffusion of B from Cell 187 to Cell 189: Brusselator Variable B in Cell 187 [Cell 187] => Brusselator Variable B in Cell 189 [Cell 189]
   rate = (B_187 + (-1) * B_189) * Db
3979. Diffusion of B from Cell 187 to Cell 191: Brusselator Variable B in Cell 187 [Cell 187] => Brusselator Variable B in Cell 191 [Cell 191]
   rate = (B_187 + (-1) * B_191) * Db
3980. Diffusion of B from Cell 187 to Cell 205: Brusselator Variable B in Cell 187 [Cell 187] => Brusselator Variable B in Cell 205 [Cell 205]
   rate = (B_187 + (-1) * B_205) * Db
3981. Diffusion of B from Cell 188 to Cell 198: Brusselator Variable B in Cell 188 [Cell 188] => Brusselator Variable B in Cell 198 [Cell 198]
   rate = (B_188 + (-1) * B_198) * Db
3982. Diffusion of B from Cell 188 to Cell 201: Brusselator Variable B in Cell 188 [Cell 188] => Brusselator Variable B in Cell 201 [Cell 201]
   rate = (B_188 + (-1) * B_201) * Db
3983. Diffusion of B from Cell 188 to Cell 218: Brusselator Variable B in Cell 188 [Cell 188] => Brusselator Variable B in Cell 218 [Cell 218]
   rate = (B_188 + (-1) * B_218) * Db
3984. Diffusion of B from Cell 189 to Cell 202: Brusselator Variable B in Cell 189 [Cell 189] => Brusselator Variable B in Cell 202 [Cell 202]
   rate = (B_189 + (-1) * B_202) * Db
3985. Diffusion of B from Cell 189 to Cell 205: Brusselator Variable B in Cell 189 [Cell 189] => Brusselator Variable B in Cell 205 [Cell 205]
   rate = (B_189 + (-1) * B_205) * Db
3986. Diffusion of B from Cell 190 to Cell 198: Brusselator Variable B in Cell 190 [Cell 190] => Brusselator Variable B in Cell 198 [Cell 198]
   rate = (B_190 + (-1) * B_198) * Db
3987. Diffusion of B from Cell 190 to Cell 199: Brusselator Variable B in Cell 190 [Cell 190] => Brusselator Variable B in Cell 199 [Cell 199]
   rate = (B_190 + (-1) * B_199) * Db
3988. Diffusion of B from Cell 190 to Cell 207: Brusselator Variable B in Cell 190 [Cell 190] => Brusselator Variable B in Cell 207 [Cell 207]
   rate = (B_190 + (-1) * B_207) * Db
3989. Diffusion of B from Cell 190 to Cell 215: Brusselator Variable B in Cell 190 [Cell 190] => Brusselator Variable B in Cell 215 [Cell 215]
   rate = (B_190 + (-1) * B_215) * Db
3990. Diffusion of B from Cell 191 to Cell 192: Brusselator Variable B in Cell 191 [Cell 191] => Brusselator Variable B in Cell 192 [Cell 192]
   rate = (B_191 + (-1) * B_192) * Db
3991. Diffusion of B from Cell 191 to Cell 205: Brusselator Variable B in Cell 191 [Cell 191] => Brusselator Variable B in Cell 205 [Cell 205]
   rate = (B_191 + (-1) * B_205) * Db
3992. Diffusion of B from Cell 191 to Cell 206: Brusselator Variable B in Cell 191 [Cell 191] => Brusselator Variable B in Cell 206 [Cell 206]
   rate = (B_191 + (-1) * B_206) * Db
3993. Diffusion of B from Cell 191 to Cell 216: Brusselator Variable B in Cell 191 [Cell 191] => Brusselator Variable B in Cell 216 [Cell 216]
   rate = (B_191 + (-1) * B_216) * Db
3994. Diffusion of B from Cell 192 to Cell 193: Brusselator Variable B in Cell 192 [Cell 192] => Brusselator Variable B in Cell 193 [Cell 193]
   rate = (B_192 + (-1) * B_193) * Db
3995. Diffusion of B from Cell 192 to Cell 206: Brusselator Variable B in Cell 192 [Cell 192] => Brusselator Variable B in Cell 206 [Cell 206]
   rate = (B_192 + (-1) * B_206) * Db
3996. Diffusion of B from Cell 193 to Cell 194: Brusselator Variable B in Cell 193 [Cell 193] => Brusselator Variable B in Cell 194 [Cell 194]
   rate = (B_193 + (-1) * B_194) * Db
3997. Diffusion of B from Cell 193 to Cell 206: Brusselator Variable B in Cell 193 [Cell 193] => Brusselator Variable B in Cell 206 [Cell 206]
   rate = (B_193 + (-1) * B_206) * Db
3998. Diffusion of B from Cell 194 to Cell 204: Brusselator Variable B in Cell 194 [Cell 194] => Brusselator Variable B in Cell 204 [Cell 204]
   rate = (B_194 + (-1) * B_204) * Db
3999. Diffusion of B from Cell 194 to Cell 206: Brusselator Variable B in Cell 194 [Cell 194] => Brusselator Variable B in Cell 206 [Cell 206]
   rate = (B_194 + (-1) * B_206) * Db
4000. Diffusion of B from Cell 195 to Cell 199: Brusselator Variable B in Cell 195 [Cell 195] => Brusselator Variable B in Cell 199 [Cell 199]
   rate = (B_195 + (-1) * B_199) * Db
4001. Diffusion of B from Cell 195 to Cell 202: Brusselator Variable B in Cell 195 [Cell 195] => Brusselator Variable B in Cell 202 [Cell 202]
   rate = (B_195 + (-1) * B_202) * Db
4002. Diffusion of B from Cell 195 to Cell 213: Brusselator Variable B in Cell 195 [Cell 195] => Brusselator Variable B in Cell 213 [Cell 213]
   rate = (B_195 + (-1) * B_213) * Db
4003. Diffusion of B from Cell 195 to Cell 222: Brusselator Variable B in Cell 195 [Cell 195] => Brusselator Variable B in Cell 222 [Cell 222]
   rate = (B_195 + (-1) * B_222) * Db
4004. Diffusion of B from Cell 196 to Cell 200: Brusselator Variable B in Cell 196 [Cell 196] => Brusselator Variable B in Cell 200 [Cell 200]
   rate = (B_196 + (-1) * B_200) * Db
4005. Diffusion of B from Cell 196 to Cell 204: Brusselator Variable B in Cell 196 [Cell 196] => Brusselator Variable B in Cell 204 [Cell 204]
   rate = (B_196 + (-1) * B_204) * Db
4006. Diffusion of B from Cell 196 to Cell 211: Brusselator Variable B in Cell 196 [Cell 196] => Brusselator Variable B in Cell 211 [Cell 211]
   rate = (B_196 + (-1) * B_211) * Db
4007. Diffusion of B from Cell 196 to Cell 214: Brusselator Variable B in Cell 196 [Cell 196] => Brusselator Variable B in Cell 214 [Cell 214]
   rate = (B_196 + (-1) * B_214) * Db
4008. Diffusion of B from Cell 197 to Cell 201: Brusselator Variable B in Cell 197 [Cell 197] => Brusselator Variable B in Cell 201 [Cell 201]
   rate = (B_197 + (-1) * B_201) * Db
4009. Diffusion of B from Cell 197 to Cell 208: Brusselator Variable B in Cell 197 [Cell 197] => Brusselator Variable B in Cell 208 [Cell 208]
   rate = (B_197 + (-1) * B_208) * Db
4010. Diffusion of B from Cell 197 to Cell 209: Brusselator Variable B in Cell 197 [Cell 197] => Brusselator Variable B in Cell 209 [Cell 209]
   rate = (B_197 + (-1) * B_209) * Db
4011. Diffusion of B from Cell 198 to Cell 215: Brusselator Variable B in Cell 198 [Cell 198] => Brusselator Variable B in Cell 215 [Cell 215]
   rate = (B_198 + (-1) * B_215) * Db
4012. Diffusion of B from Cell 198 to Cell 218: Brusselator Variable B in Cell 198 [Cell 198] => Brusselator Variable B in Cell 218 [Cell 218]
   rate = (B_198 + (-1) * B_218) * Db
4013. Diffusion of B from Cell 199 to Cell 207: Brusselator Variable B in Cell 199 [Cell 199] => Brusselator Variable B in Cell 207 [Cell 207]
   rate = (B_199 + (-1) * B_207) * Db
4014. Diffusion of B from Cell 199 to Cell 212: Brusselator Variable B in Cell 199 [Cell 199] => Brusselator Variable B in Cell 212 [Cell 212]
   rate = (B_199 + (-1) * B_212) * Db
4015. Diffusion of B from Cell 199 to Cell 222: Brusselator Variable B in Cell 199 [Cell 199] => Brusselator Variable B in Cell 222 [Cell 222]
   rate = (B_199 + (-1) * B_222) * Db
4016. Diffusion of B from Cell 200 to Cell 211: Brusselator Variable B in Cell 200 [Cell 200] => Brusselator Variable B in Cell 211 [Cell 211]
   rate = (B_200 + (-1) * B_211) * Db
4017. Diffusion of B from Cell 201 to Cell 209: Brusselator Variable B in Cell 201 [Cell 201] => Brusselator Variable B in Cell 209 [Cell 209]
   rate = (B_201 + (-1) * B_209) * Db
4018. Diffusion of B from Cell 201 to Cell 218: Brusselator Variable B in Cell 201 [Cell 201] => Brusselator Variable B in Cell 218 [Cell 218]
   rate = (B_201 + (-1) * B_218) * Db
4019. Diffusion of B from Cell 201 to Cell 220: Brusselator Variable B in Cell 201 [Cell 201] => Brusselator Variable B in Cell 220 [Cell 220]
   rate = (B_201 + (-1) * B_220) * Db
4020. Diffusion of B from Cell 202 to Cell 205: Brusselator Variable B in Cell 202 [Cell 202] => Brusselator Variable B in Cell 205 [Cell 205]
   rate = (B_202 + (-1) * B_205) * Db
4021. Diffusion of B from Cell 202 to Cell 210: Brusselator Variable B in Cell 202 [Cell 202] => Brusselator Variable B in Cell 210 [Cell 210]
   rate = (B_202 + (-1) * B_210) * Db
4022. Diffusion of B from Cell 202 to Cell 213: Brusselator Variable B in Cell 202 [Cell 202] => Brusselator Variable B in Cell 213 [Cell 213]
   rate = (B_202 + (-1) * B_213) * Db
4023. Diffusion of B from Cell 203 to Cell 208: Brusselator Variable B in Cell 203 [Cell 203] => Brusselator Variable B in Cell 208 [Cell 208]
   rate = (B_203 + (-1) * B_208) * Db
4024. Diffusion of B from Cell 203 to Cell 219: Brusselator Variable B in Cell 203 [Cell 203] => Brusselator Variable B in Cell 219 [Cell 219]
   rate = (B_203 + (-1) * B_219) * Db
4025. Diffusion of B from Cell 204 to Cell 206: Brusselator Variable B in Cell 204 [Cell 204] => Brusselator Variable B in Cell 206 [Cell 206]
   rate = (B_204 + (-1) * B_206) * Db
4026. Diffusion of B from Cell 204 to Cell 214: Brusselator Variable B in Cell 204 [Cell 204] => Brusselator Variable B in Cell 214 [Cell 214]
   rate = (B_204 + (-1) * B_214) * Db
4027. Diffusion of B from Cell 204 to Cell 217: Brusselator Variable B in Cell 204 [Cell 204] => Brusselator Variable B in Cell 217 [Cell 217]
   rate = (B_204 + (-1) * B_217) * Db
4028. Diffusion of B from Cell 205 to Cell 210: Brusselator Variable B in Cell 205 [Cell 205] => Brusselator Variable B in Cell 210 [Cell 210]
   rate = (B_205 + (-1) * B_210) * Db
4029. Diffusion of B from Cell 205 to Cell 216: Brusselator Variable B in Cell 205 [Cell 205] => Brusselator Variable B in Cell 216 [Cell 216]
   rate = (B_205 + (-1) * B_216) * Db
4030. Diffusion of B from Cell 205 to Cell 225: Brusselator Variable B in Cell 205 [Cell 205] => Brusselator Variable B in Cell 225 [Cell 225]
   rate = (B_205 + (-1) * B_225) * Db
4031. Diffusion of B from Cell 206 to Cell 216: Brusselator Variable B in Cell 206 [Cell 206] => Brusselator Variable B in Cell 216 [Cell 216]
   rate = (B_206 + (-1) * B_216) * Db
4032. Diffusion of B from Cell 206 to Cell 217: Brusselator Variable B in Cell 206 [Cell 206] => Brusselator Variable B in Cell 217 [Cell 217]
   rate = (B_206 + (-1) * B_217) * Db
4033. Diffusion of B from Cell 206 to Cell 221: Brusselator Variable B in Cell 206 [Cell 206] => Brusselator Variable B in Cell 221 [Cell 221]
   rate = (B_206 + (-1) * B_221) * Db
4034. Diffusion of B from Cell 207 to Cell 212: Brusselator Variable B in Cell 207 [Cell 207] => Brusselator Variable B in Cell 212 [Cell 212]
   rate = (B_207 + (-1) * B_212) * Db
4035. Diffusion of B from Cell 207 to Cell 215: Brusselator Variable B in Cell 207 [Cell 207] => Brusselator Variable B in Cell 215 [Cell 215]
   rate = (B_207 + (-1) * B_215) * Db
4036. Diffusion of B from Cell 208 to Cell 209: Brusselator Variable B in Cell 208 [Cell 208] => Brusselator Variable B in Cell 209 [Cell 209]
   rate = (B_208 + (-1) * B_209) * Db
4037. Diffusion of B from Cell 208 to Cell 219: Brusselator Variable B in Cell 208 [Cell 208] => Brusselator Variable B in Cell 219 [Cell 219]
   rate = (B_208 + (-1) * B_219) * Db
4038. Diffusion of B from Cell 208 to Cell 226: Brusselator Variable B in Cell 208 [Cell 208] => Brusselator Variable B in Cell 226 [Cell 226]
   rate = (B_208 + (-1) * B_226) * Db
4039. Diffusion of B from Cell 209 to Cell 220: Brusselator Variable B in Cell 209 [Cell 209] => Brusselator Variable B in Cell 220 [Cell 220]
   rate = (B_209 + (-1) * B_220) * Db
4040. Diffusion of B from Cell 209 to Cell 226: Brusselator Variable B in Cell 209 [Cell 209] => Brusselator Variable B in Cell 226 [Cell 226]
   rate = (B_209 + (-1) * B_226) * Db
4041. Diffusion of B from Cell 209 to Cell 227: Brusselator Variable B in Cell 209 [Cell 209] => Brusselator Variable B in Cell 227 [Cell 227]
   rate = (B_209 + (-1) * B_227) * Db
4042. Diffusion of B from Cell 210 to Cell 213: Brusselator Variable B in Cell 210 [Cell 210] => Brusselator Variable B in Cell 213 [Cell 213]
   rate = (B_210 + (-1) * B_213) * Db
4043. Diffusion of B from Cell 210 to Cell 224: Brusselator Variable B in Cell 210 [Cell 210] => Brusselator Variable B in Cell 224 [Cell 224]
   rate = (B_210 + (-1) * B_224) * Db
4044. Diffusion of B from Cell 210 to Cell 225: Brusselator Variable B in Cell 210 [Cell 210] => Brusselator Variable B in Cell 225 [Cell 225]
   rate = (B_210 + (-1) * B_225) * Db
4045. Diffusion of B from Cell 211 to Cell 214: Brusselator Variable B in Cell 211 [Cell 211] => Brusselator Variable B in Cell 214 [Cell 214]
   rate = (B_211 + (-1) * B_214) * Db
4046. Diffusion of B from Cell 212 to Cell 215: Brusselator Variable B in Cell 212 [Cell 212] => Brusselator Variable B in Cell 215 [Cell 215]
   rate = (B_212 + (-1) * B_215) * Db
4047. Diffusion of B from Cell 212 to Cell 222: Brusselator Variable B in Cell 212 [Cell 212] => Brusselator Variable B in Cell 222 [Cell 222]
   rate = (B_212 + (-1) * B_222) * Db
4048. Diffusion of B from Cell 212 to Cell 223: Brusselator Variable B in Cell 212 [Cell 212] => Brusselator Variable B in Cell 223 [Cell 223]
   rate = (B_212 + (-1) * B_223) * Db
4049. Diffusion of B from Cell 212 to Cell 230: Brusselator Variable B in Cell 212 [Cell 212] => Brusselator Variable B in Cell 230 [Cell 230]
   rate = (B_212 + (-1) * B_230) * Db
4050. Diffusion of B from Cell 213 to Cell 222: Brusselator Variable B in Cell 213 [Cell 213] => Brusselator Variable B in Cell 222 [Cell 222]
   rate = (B_213 + (-1) * B_222) * Db
4051. Diffusion of B from Cell 213 to Cell 224: Brusselator Variable B in Cell 213 [Cell 213] => Brusselator Variable B in Cell 224 [Cell 224]
   rate = (B_213 + (-1) * B_224) * Db
4052. Diffusion of B from Cell 214 to Cell 217: Brusselator Variable B in Cell 214 [Cell 214] => Brusselator Variable B in Cell 217 [Cell 217]
   rate = (B_214 + (-1) * B_217) * Db
4053. Diffusion of B from Cell 215 to Cell 218: Brusselator Variable B in Cell 215 [Cell 215] => Brusselator Variable B in Cell 218 [Cell 218]
   rate = (B_215 + (-1) * B_218) * Db
4054. Diffusion of B from Cell 215 to Cell 228: Brusselator Variable B in Cell 215 [Cell 215] => Brusselator Variable B in Cell 228 [Cell 228]
   rate = (B_215 + (-1) * B_228) * Db
4055. Diffusion of B from Cell 215 to Cell 230: Brusselator Variable B in Cell 215 [Cell 215] => Brusselator Variable B in Cell 230 [Cell 230]
   rate = (B_215 + (-1) * B_230) * Db
4056. Diffusion of B from Cell 215 to Cell 232: Brusselator Variable B in Cell 215 [Cell 215] => Brusselator Variable B in Cell 232 [Cell 232]
   rate = (B_215 + (-1) * B_232) * Db
4057. Diffusion of B from Cell 215 to Cell 233: Brusselator Variable B in Cell 215 [Cell 215] => Brusselator Variable B in Cell 233 [Cell 233]
   rate = (B_215 + (-1) * B_233) * Db
4058. Diffusion of B from Cell 215 to Cell 235: Brusselator Variable B in Cell 215 [Cell 215] => Brusselator Variable B in Cell 235 [Cell 235]
   rate = (B_215 + (-1) * B_235) * Db
4059. Diffusion of B from Cell 216 to Cell 221: Brusselator Variable B in Cell 216 [Cell 216] => Brusselator Variable B in Cell 221 [Cell 221]
   rate = (B_216 + (-1) * B_221) * Db
4060. Diffusion of B from Cell 216 to Cell 225: Brusselator Variable B in Cell 216 [Cell 216] => Brusselator Variable B in Cell 225 [Cell 225]
   rate = (B_216 + (-1) * B_225) * Db
4061. Diffusion of B from Cell 216 to Cell 234: Brusselator Variable B in Cell 216 [Cell 216] => Brusselator Variable B in Cell 234 [Cell 234]
   rate = (B_216 + (-1) * B_234) * Db
4062. Diffusion of B from Cell 217 to Cell 221: Brusselator Variable B in Cell 217 [Cell 217] => Brusselator Variable B in Cell 221 [Cell 221]
   rate = (B_217 + (-1) * B_221) * Db
4063. Diffusion of B from Cell 218 to Cell 220: Brusselator Variable B in Cell 218 [Cell 218] => Brusselator Variable B in Cell 220 [Cell 220]
   rate = (B_218 + (-1) * B_220) * Db
4064. Diffusion of B from Cell 218 to Cell 228: Brusselator Variable B in Cell 218 [Cell 218] => Brusselator Variable B in Cell 228 [Cell 228]
   rate = (B_218 + (-1) * B_228) * Db
4065. Diffusion of B from Cell 218 to Cell 229: Brusselator Variable B in Cell 218 [Cell 218] => Brusselator Variable B in Cell 229 [Cell 229]
   rate = (B_218 + (-1) * B_229) * Db
4066. Diffusion of B from Cell 219 to Cell 226: Brusselator Variable B in Cell 219 [Cell 219] => Brusselator Variable B in Cell 226 [Cell 226]
   rate = (B_219 + (-1) * B_226) * Db
4067. Diffusion of B from Cell 219 to Cell 237: Brusselator Variable B in Cell 219 [Cell 219] => Brusselator Variable B in Cell 237 [Cell 237]
   rate = (B_219 + (-1) * B_237) * Db
4068. Diffusion of B from Cell 220 to Cell 227: Brusselator Variable B in Cell 220 [Cell 220] => Brusselator Variable B in Cell 227 [Cell 227]
   rate = (B_220 + (-1) * B_227) * Db
4069. Diffusion of B from Cell 220 to Cell 229: Brusselator Variable B in Cell 220 [Cell 220] => Brusselator Variable B in Cell 229 [Cell 229]
   rate = (B_220 + (-1) * B_229) * Db
4070. Diffusion of B from Cell 222 to Cell 223: Brusselator Variable B in Cell 222 [Cell 222] => Brusselator Variable B in Cell 223 [Cell 223]
   rate = (B_222 + (-1) * B_223) * Db
4071. Diffusion of B from Cell 222 to Cell 224: Brusselator Variable B in Cell 222 [Cell 222] => Brusselator Variable B in Cell 224 [Cell 224]
   rate = (B_222 + (-1) * B_224) * Db
4072. Diffusion of B from Cell 222 to Cell 231: Brusselator Variable B in Cell 222 [Cell 222] => Brusselator Variable B in Cell 231 [Cell 231]
   rate = (B_222 + (-1) * B_231) * Db
4073. Diffusion of B from Cell 223 to Cell 230: Brusselator Variable B in Cell 223 [Cell 223] => Brusselator Variable B in Cell 230 [Cell 230]
   rate = (B_223 + (-1) * B_230) * Db
4074. Diffusion of B from Cell 223 to Cell 231: Brusselator Variable B in Cell 223 [Cell 223] => Brusselator Variable B in Cell 231 [Cell 231]
   rate = (B_223 + (-1) * B_231) * Db
4075. Diffusion of B from Cell 223 to Cell 236: Brusselator Variable B in Cell 223 [Cell 223] => Brusselator Variable B in Cell 236 [Cell 236]
   rate = (B_223 + (-1) * B_236) * Db
4076. Diffusion of B from Cell 223 to Cell 238: Brusselator Variable B in Cell 223 [Cell 223] => Brusselator Variable B in Cell 238 [Cell 238]
   rate = (B_223 + (-1) * B_238) * Db
4077. Diffusion of B from Cell 224 to Cell 225: Brusselator Variable B in Cell 224 [Cell 224] => Brusselator Variable B in Cell 225 [Cell 225]
   rate = (B_224 + (-1) * B_225) * Db
4078. Diffusion of B from Cell 224 to Cell 231: Brusselator Variable B in Cell 224 [Cell 224] => Brusselator Variable B in Cell 231 [Cell 231]
   rate = (B_224 + (-1) * B_231) * Db
4079. Diffusion of B from Cell 225 to Cell 231: Brusselator Variable B in Cell 225 [Cell 225] => Brusselator Variable B in Cell 231 [Cell 231]
   rate = (B_225 + (-1) * B_231) * Db
4080. Diffusion of B from Cell 225 to Cell 234: Brusselator Variable B in Cell 225 [Cell 225] => Brusselator Variable B in Cell 234 [Cell 234]
   rate = (B_225 + (-1) * B_234) * Db
4081. Diffusion of B from Cell 226 to Cell 227: Brusselator Variable B in Cell 226 [Cell 226] => Brusselator Variable B in Cell 227 [Cell 227]
   rate = (B_226 + (-1) * B_227) * Db
4082. Diffusion of B from Cell 226 to Cell 237: Brusselator Variable B in Cell 226 [Cell 226] => Brusselator Variable B in Cell 237 [Cell 237]
   rate = (B_226 + (-1) * B_237) * Db
4083. Diffusion of B from Cell 226 to Cell 239: Brusselator Variable B in Cell 226 [Cell 226] => Brusselator Variable B in Cell 239 [Cell 239]
   rate = (B_226 + (-1) * B_239) * Db
4084. Diffusion of B from Cell 227 to Cell 229: Brusselator Variable B in Cell 227 [Cell 227] => Brusselator Variable B in Cell 229 [Cell 229]
   rate = (B_227 + (-1) * B_229) * Db
4085. Diffusion of B from Cell 227 to Cell 239: Brusselator Variable B in Cell 227 [Cell 227] => Brusselator Variable B in Cell 239 [Cell 239]
   rate = (B_227 + (-1) * B_239) * Db
4086. Diffusion of B from Cell 228 to Cell 229: Brusselator Variable B in Cell 228 [Cell 228] => Brusselator Variable B in Cell 229 [Cell 229]
   rate = (B_228 + (-1) * B_229) * Db
4087. Diffusion of B from Cell 228 to Cell 235: Brusselator Variable B in Cell 228 [Cell 228] => Brusselator Variable B in Cell 235 [Cell 235]
   rate = (B_228 + (-1) * B_235) * Db
4088. Diffusion of B from Cell 228 to Cell 240: Brusselator Variable B in Cell 228 [Cell 228] => Brusselator Variable B in Cell 240 [Cell 240]
   rate = (B_228 + (-1) * B_240) * Db
4089. Diffusion of B from Cell 229 to Cell 239: Brusselator Variable B in Cell 229 [Cell 229] => Brusselator Variable B in Cell 239 [Cell 239]
   rate = (B_229 + (-1) * B_239) * Db
4090. Diffusion of B from Cell 229 to Cell 240: Brusselator Variable B in Cell 229 [Cell 229] => Brusselator Variable B in Cell 240 [Cell 240]
   rate = (B_229 + (-1) * B_240) * Db
4091. Diffusion of B from Cell 229 to Cell 242: Brusselator Variable B in Cell 229 [Cell 229] => Brusselator Variable B in Cell 242 [Cell 242]
   rate = (B_229 + (-1) * B_242) * Db
4092. Diffusion of B from Cell 230 to Cell 232: Brusselator Variable B in Cell 230 [Cell 230] => Brusselator Variable B in Cell 232 [Cell 232]
   rate = (B_230 + (-1) * B_232) * Db
4093. Diffusion of B from Cell 230 to Cell 236: Brusselator Variable B in Cell 230 [Cell 230] => Brusselator Variable B in Cell 236 [Cell 236]
   rate = (B_230 + (-1) * B_236) * Db
4094. Diffusion of B from Cell 230 to Cell 245: Brusselator Variable B in Cell 230 [Cell 230] => Brusselator Variable B in Cell 245 [Cell 245]
   rate = (B_230 + (-1) * B_245) * Db
4095. Diffusion of B from Cell 231 to Cell 234: Brusselator Variable B in Cell 231 [Cell 231] => Brusselator Variable B in Cell 234 [Cell 234]
   rate = (B_231 + (-1) * B_234) * Db
4096. Diffusion of B from Cell 231 to Cell 238: Brusselator Variable B in Cell 231 [Cell 231] => Brusselator Variable B in Cell 238 [Cell 238]
   rate = (B_231 + (-1) * B_238) * Db
4097. Diffusion of B from Cell 231 to Cell 244: Brusselator Variable B in Cell 231 [Cell 231] => Brusselator Variable B in Cell 244 [Cell 244]
   rate = (B_231 + (-1) * B_244) * Db
4098. Diffusion of B from Cell 232 to Cell 233: Brusselator Variable B in Cell 232 [Cell 232] => Brusselator Variable B in Cell 233 [Cell 233]
   rate = (B_232 + (-1) * B_233) * Db
4099. Diffusion of B from Cell 232 to Cell 245: Brusselator Variable B in Cell 232 [Cell 232] => Brusselator Variable B in Cell 245 [Cell 245]
   rate = (B_232 + (-1) * B_245) * Db
4100. Diffusion of B from Cell 233 to Cell 235: Brusselator Variable B in Cell 233 [Cell 233] => Brusselator Variable B in Cell 235 [Cell 235]
   rate = (B_233 + (-1) * B_235) * Db
4101. Diffusion of B from Cell 233 to Cell 241: Brusselator Variable B in Cell 233 [Cell 233] => Brusselator Variable B in Cell 241 [Cell 241]
   rate = (B_233 + (-1) * B_241) * Db
4102. Diffusion of B from Cell 233 to Cell 245: Brusselator Variable B in Cell 233 [Cell 233] => Brusselator Variable B in Cell 245 [Cell 245]
   rate = (B_233 + (-1) * B_245) * Db
4103. Diffusion of B from Cell 234 to Cell 244: Brusselator Variable B in Cell 234 [Cell 234] => Brusselator Variable B in Cell 244 [Cell 244]
   rate = (B_234 + (-1) * B_244) * Db
4104. Diffusion of B from Cell 235 to Cell 240: Brusselator Variable B in Cell 235 [Cell 235] => Brusselator Variable B in Cell 240 [Cell 240]
   rate = (B_235 + (-1) * B_240) * Db
4105. Diffusion of B from Cell 235 to Cell 241: Brusselator Variable B in Cell 235 [Cell 235] => Brusselator Variable B in Cell 241 [Cell 241]
   rate = (B_235 + (-1) * B_241) * Db
4106. Diffusion of B from Cell 235 to Cell 243: Brusselator Variable B in Cell 235 [Cell 235] => Brusselator Variable B in Cell 243 [Cell 243]
   rate = (B_235 + (-1) * B_243) * Db
4107. Diffusion of B from Cell 236 to Cell 238: Brusselator Variable B in Cell 236 [Cell 236] => Brusselator Variable B in Cell 238 [Cell 238]
   rate = (B_236 + (-1) * B_238) * Db
4108. Diffusion of B from Cell 236 to Cell 245: Brusselator Variable B in Cell 236 [Cell 236] => Brusselator Variable B in Cell 245 [Cell 245]
   rate = (B_236 + (-1) * B_245) * Db
4109. Diffusion of B from Cell 236 to Cell 248: Brusselator Variable B in Cell 236 [Cell 236] => Brusselator Variable B in Cell 248 [Cell 248]
   rate = (B_236 + (-1) * B_248) * Db
4110. Diffusion of B from Cell 237 to Cell 239: Brusselator Variable B in Cell 237 [Cell 237] => Brusselator Variable B in Cell 239 [Cell 239]
   rate = (B_237 + (-1) * B_239) * Db
4111. Diffusion of B from Cell 237 to Cell 249: Brusselator Variable B in Cell 237 [Cell 237] => Brusselator Variable B in Cell 249 [Cell 249]
   rate = (B_237 + (-1) * B_249) * Db
4112. Diffusion of B from Cell 238 to Cell 244: Brusselator Variable B in Cell 238 [Cell 238] => Brusselator Variable B in Cell 244 [Cell 244]
   rate = (B_238 + (-1) * B_244) * Db
4113. Diffusion of B from Cell 238 to Cell 246: Brusselator Variable B in Cell 238 [Cell 238] => Brusselator Variable B in Cell 246 [Cell 246]
   rate = (B_238 + (-1) * B_246) * Db
4114. Diffusion of B from Cell 238 to Cell 248: Brusselator Variable B in Cell 238 [Cell 238] => Brusselator Variable B in Cell 248 [Cell 248]
   rate = (B_238 + (-1) * B_248) * Db
4115. Diffusion of B from Cell 239 to Cell 242: Brusselator Variable B in Cell 239 [Cell 239] => Brusselator Variable B in Cell 242 [Cell 242]
   rate = (B_239 + (-1) * B_242) * Db
4116. Diffusion of B from Cell 239 to Cell 249: Brusselator Variable B in Cell 239 [Cell 239] => Brusselator Variable B in Cell 249 [Cell 249]
   rate = (B_239 + (-1) * B_249) * Db
4117. Diffusion of B from Cell 239 to Cell 250: Brusselator Variable B in Cell 239 [Cell 239] => Brusselator Variable B in Cell 250 [Cell 250]
   rate = (B_239 + (-1) * B_250) * Db
4118. Diffusion of B from Cell 240 to Cell 242: Brusselator Variable B in Cell 240 [Cell 240] => Brusselator Variable B in Cell 242 [Cell 242]
   rate = (B_240 + (-1) * B_242) * Db
4119. Diffusion of B from Cell 240 to Cell 243: Brusselator Variable B in Cell 240 [Cell 240] => Brusselator Variable B in Cell 243 [Cell 243]
   rate = (B_240 + (-1) * B_243) * Db
4120. Diffusion of B from Cell 240 to Cell 247: Brusselator Variable B in Cell 240 [Cell 240] => Brusselator Variable B in Cell 247 [Cell 247]
   rate = (B_240 + (-1) * B_247) * Db
4121. Diffusion of B from Cell 241 to Cell 243: Brusselator Variable B in Cell 241 [Cell 241] => Brusselator Variable B in Cell 243 [Cell 243]
   rate = (B_241 + (-1) * B_243) * Db
4122. Diffusion of B from Cell 241 to Cell 245: Brusselator Variable B in Cell 241 [Cell 241] => Brusselator Variable B in Cell 245 [Cell 245]
   rate = (B_241 + (-1) * B_245) * Db
4123. Diffusion of B from Cell 241 to Cell 247: Brusselator Variable B in Cell 241 [Cell 241] => Brusselator Variable B in Cell 247 [Cell 247]
   rate = (B_241 + (-1) * B_247) * Db
4124. Diffusion of B from Cell 241 to Cell 251: Brusselator Variable B in Cell 241 [Cell 241] => Brusselator Variable B in Cell 251 [Cell 251]
   rate = (B_241 + (-1) * B_251) * Db
4125. Diffusion of B from Cell 241 to Cell 253: Brusselator Variable B in Cell 241 [Cell 241] => Brusselator Variable B in Cell 253 [Cell 253]
   rate = (B_241 + (-1) * B_253) * Db
4126. Diffusion of B from Cell 242 to Cell 247: Brusselator Variable B in Cell 242 [Cell 242] => Brusselator Variable B in Cell 247 [Cell 247]
   rate = (B_242 + (-1) * B_247) * Db
4127. Diffusion of B from Cell 242 to Cell 250: Brusselator Variable B in Cell 242 [Cell 242] => Brusselator Variable B in Cell 250 [Cell 250]
   rate = (B_242 + (-1) * B_250) * Db
4128. Diffusion of B from Cell 242 to Cell 252: Brusselator Variable B in Cell 242 [Cell 242] => Brusselator Variable B in Cell 252 [Cell 252]
   rate = (B_242 + (-1) * B_252) * Db
4129. Diffusion of B from Cell 243 to Cell 247: Brusselator Variable B in Cell 243 [Cell 243] => Brusselator Variable B in Cell 247 [Cell 247]
   rate = (B_243 + (-1) * B_247) * Db
4130. Diffusion of B from Cell 244 to Cell 246: Brusselator Variable B in Cell 244 [Cell 244] => Brusselator Variable B in Cell 246 [Cell 246]
   rate = (B_244 + (-1) * B_246) * Db
4131. Diffusion of B from Cell 245 to Cell 248: Brusselator Variable B in Cell 245 [Cell 245] => Brusselator Variable B in Cell 248 [Cell 248]
   rate = (B_245 + (-1) * B_248) * Db
4132. Diffusion of B from Cell 245 to Cell 251: Brusselator Variable B in Cell 245 [Cell 245] => Brusselator Variable B in Cell 251 [Cell 251]
   rate = (B_245 + (-1) * B_251) * Db
4133. Diffusion of B from Cell 246 to Cell 248: Brusselator Variable B in Cell 246 [Cell 246] => Brusselator Variable B in Cell 248 [Cell 248]
   rate = (B_246 + (-1) * B_248) * Db
4134. Diffusion of B from Cell 247 to Cell 252: Brusselator Variable B in Cell 247 [Cell 247] => Brusselator Variable B in Cell 252 [Cell 252]
   rate = (B_247 + (-1) * B_252) * Db
4135. Diffusion of B from Cell 247 to Cell 253: Brusselator Variable B in Cell 247 [Cell 247] => Brusselator Variable B in Cell 253 [Cell 253]
   rate = (B_247 + (-1) * B_253) * Db